EC 3.2.1.35: hyaluronoglucosaminidase

Reaction catalysed:
- Random hydrolysis of (1->4)-linkages between N-acetyl-beta-D-glucosamine and D-glucuronate residues in hyaluronate
Other names: chondroitinase; chondroitinase I; hyaluronidase; hyaluronoglucosidase
Comments:
- Also hydrolyzes 1,4-beta-D-glycosidic linkages between N-acetyl-galactosamine or N-acetylgalactosamine sulfate and glucuronic acid in chondroitin, chondroitin 4- and 6-sulfates, and dermatan.
- Formerly EC 3.2.1.34.
Class: Hydrolases (EC 3.-.-.-) > Glycosylases (EC 3.2.-.-) > Glycosidases, i.e. enzymes hydrolyzing O- and S-glycosyl compounds (EC 3.2.1.-)
Cofactors recorded on its proteins: Ca(2+) (2)

Swiss-Prot proteins (82 in 56 organisms):
- Acanthoscurria natalensis (Tarantula spider): P0DRN6
- Apis cerana cerana (Oriental honeybee): Q95PD7
- Apis mellifera (Honeybee): Q08169
- Bitis arietans (African puff adder): A3QVN9, A3QVP0
- Bos taurus (Bovine): HYAL1 (Q5E985), HYAL2 (Q8SQG8)
- Bothrops atrox (Barba amarilla) (Fer-de-lance): A0A2H4Z8F4
- Camponotus floridanus (Florida carpenter ant): E2ADC1
- Cavia porcellus (Guinea pig): SPAM1 (P23613)
- Cerastes cerastes (Horned desert viper): A3QVN3, A3QVN4, A3QVN5
- Clostridium perfringens (strain 13 / Type A): nagH (P26831)
- Conus adamsonii (Rhododendron cone): I0CME8
- Conus consors (Singed cone): I0CME7
- Conus purpurascens (Purple cone): C0HKM3
- Crotalus adamanteus (Eastern diamondback rattlesnake): J3S820
- Crotalus durissus terrificus (South American rattlesnake): B3EWP2
- Cupiennius salei (American wandering spider): A0A0S4JYH2
- Danio rerio (Zebrafish) (Brachydanio rerio): cemip2 (A3KPQ7)
- Dolichovespula maculata (Bald-faced hornet) (Vespula maculata): P49371
- Echis ocellatus (Ocellated saw-scaled viper): A3QVN2
- Echis pyramidum leakeyi (Leakey's carpet viper) (Echis carinatus leakeyi): A3QVN6
- Hemiscorpius lepturus (Scorpion): A0A1L4BJ83, A0A7T9L375
- Homo sapiens (Human): CEMIP2 (Q9UHN6), CEMIP (Q8WUJ3), HYAL1 (Q12794), HYAL2 (Q12891), HYAL3 (O43820), HYAL4 (Q2M3T9), SPAM1 (P38567)
- Loxosceles intermedia (Brown spider): P0DRN8, R4J7Z9
- Lutzomyia longipalpis (Sand fly): HYAL (Q9XZ48)
- Macaca fascicularis (Crab-eating macaque) (Cynomolgus monkey): SPAM1 (P38568)
- Mus musculus (Mouse): Cemip2 (Q5FWI3), Cemip (Q8BI06), Hyal1 (Q91ZJ9), Hyal2 (O35632), Hyal3 (Q8VEI3), Hyal4 (Q05A56), Hyal5 (Q812F3), Spam1 (P48794)
- Odontomachus monticola (Trap-jaw ant): A0A348G5W8
- Olivierus martensii (Manchurian scorpion) (Mesobuthus martensii): P86100
- Ornithorhynchus anatinus (Duckbill platypus): K4PBL9
- Oryctolagus cuniculus (Rabbit): SPAM1 (P38566)
- Ovis aries (Sheep): HYAL2 (Q8SQG7)
- Phoneutria keyserlingi (Brazilian wandering spider) (Ctenus keyserlingii): P86274
- Polistes annularis (Paper wasp): Q9U6V9
- Polistes dominula (European paper wasp) (Vespa dominula): A0ABM1IHN5
- Polybia paulista (Neotropical social wasp) (Swarm-founding polistine wasp): P86687
- Pongo abelii (Sumatran orangutan) (Pongo pygmaeus abelii): HYAL3 (Q5REQ1)
- Pterois antennata (Broadbarred firefish) (Scorpaena antennata): K7ZPU7
- Pterois volitans (Red lionfish) (Gasterosteus volitans): K7ZMF5
- Rattus norvegicus (Rat): Hyal1 (Q76HN1), Hyal2 (Q9Z2Q3), Hyal3 (Q76HM9), Spam1 (Q62803)
- Scorpaena plumieri (Spotted scorpionfish): P0DRN4
- Streptococcus pyogenes phage H10403: HYLP2 (Q54699)
- Streptococcus pyogenes phage H4489A: HYLP1 (P15316)
- Sus scrofa (Pig): HPX (P50828), HYAL1 (Q6RHW4), HYAL3 (Q6RHW2)
- Synanceia horrida (Estuarine stonefish) (Scorpaena horrida): Q801Z8
- Synanceia verrucosa (Reef stonefish): E5RWZ0
- Tabanus yao (Horsefly): E0XKJ9
- Tityus bahiensis (Brazilian scorpion): A0A0C9RFM5, A0A0C9QKT6
- Tityus obscurus (Amazonian scorpion) (Tityus cambridgei): P0DYJ2
- Tityus serrulatus (Brazilian yellow scorpion): P85841, W0HFN9
- Tliltocatl vagans (Mexican red-rump tarantula) (Brachypelma vagans): J9XYC6
- Vespa magnifica (Hornet): P86875
- Vespa tropica (Greater banded hornet) (Sphex tropica): P0DRN5
- Vespa velutina (Asian yellow-legged hornet): C0HLL5
- Vespula germanica (German yellow jacket) (Paravespula germanica): Q05FZ2
- Vespula maculifrons (Eastern yellow jacket) (Wasp): P0CH89
- Vespula vulgaris (Yellow jacket) (Wasp): P49370
